Caption: Biosynthetic pathway of GB and its role in abiotic stress tolerance (modified after Kurepin et al. []. BADH (betaine aldehyde dehydrogenase), CMO (choline monooxygenase), SAM (S-adenosylmethionine).
Paper: Phytohormones Regulate Accumulation of Osmolytes Under Abiotic Stress. Anket Sharma, et al. Biomolecules. 2019 Jul;9(7):285. PMC6680914, F4
Pathway figure: Biosynthetic pathway of GB and its role in abiotic stress tolerance (modified after Kurepin et al
